Curated chemical-gene interactions, Comparative Toxicogenomics Database
Organism: Mesocricetus auratus

Interactions in context:
- [the compound co-treated with 25-hydroxycholesterol] inhibits the reaction [Lovastatin results in increased expression of HMGCR mRNA] (PMID 12514264)
- [the compound co-treated with 25-hydroxycholesterol] inhibits the reaction [Lovastatin results in increased expression of HMGCR protein] (PMID 12514264)
- the compound inhibits the reaction [Lovastatin results in increased expression of HMGCR protein] (PMID 12514264)

Compound: Limonene (MeSH D000077222)
